Organism: Homo sapiens
Category: Metabolite Pathway / Drug Action

Compounds and other labels in the diagram
Practolol

Pathway: Practolol Drug Metabolism Action Pathway (SMP0143696, PW145364)